ARAF-MITF complex
Homo sapiens, CORUM

ARAF directly binds to MITF to negatively regulate MITF transcriptional activity. By binding of ARAF to MITF, MITF is relocalized from nucleus to cytoplasm. The authors demonstrated that in the absence of BRAF and CRAF, ARAF alone can sustain both ERK activation and proliferation in NRAS-mutated melanoma cells.

Functions: cytosol; regulation of gene expression; regulation of cell population proliferation
Purification: anti bait coimmunoprecipitation
Reference: PMID 35091687

Subunits (2):
- MITF (melanocyte inducing transcription factor): Microphthalmia-associated transcription factor
- ARAF (A-Raf proto-oncogene, serine/threonine kinase): Serine/threonine-protein kinase A-Raf
